Target: hsa-miR-25-5p
Organism: Homo sapiens
Identifier: MIMAT0004498

Regulation collected from pathway and interaction resources:
1. E2F1 (Transcription factor E2F1) induces transcription of hsa-miR-25-5p [TransmiR; PMID 19034270, 26961310]
2. MYCN (N-myc proto-oncogene protein) activates (majority of sources) or inhibits hsa-miR-25-5p [TransmiR; PMID 20080637, 27167114]
3. AHR (Aryl hydrocarbon receptor) induces transcription of hsa-miR-25-5p [TransmiR; PMID 24798859]
4. ARNT (Aryl hydrocarbon receptor nuclear translocator) induces transcription of hsa-miR-25-5p [TransmiR; PMID 24798859]
5. ATF4 (Cyclic AMP-dependent transcription factor ATF-4) represses transcription of hsa-miR-25-5p [TransmiR; PMID 22739985]
6. E2F2 (Transcription factor E2F2) induces transcription of hsa-miR-25-5p [TransmiR; PMID 26961310]
7. E2F3 (Transcription factor E2F3) induces transcription of hsa-miR-25-5p [TransmiR; PMID 26961310]
8. E2F7 (Transcription factor E2F7) represses transcription of hsa-miR-25-5p [TransmiR; PMID 26961310]
9. JUN (Transcription factor Jun) induces transcription of hsa-miR-25-5p [TransmiR; PMID 24292682]
10. MAX (Protein max) induces transcription of hsa-miR-25-5p [TransmiR; PMID 20080637]
11. MYC (Myc proto-oncogene protein) represses transcription of hsa-miR-25-5p [TransmiR; PMID 23028803]
12. NFE2L2 (Nuclear factor erythroid 2-related factor 2) represses transcription of hsa-miR-25-5p [TransmiR; PMID 22739985]
13. PTEN (Phosphatidylinositol 3,4,5-trisphosphate 3-phosphatase and dual-specificity protein phosphatase PTEN) induces transcription of hsa-miR-25-5p [TransmiR; PMID 20388916]
14. TAFAZZIN (Tafazzin) induces transcription of hsa-miR-25-5p [TransmiR; PMID 27797825]
15. TEAD1 (Transcriptional enhancer factor TEF-1) induces transcription of hsa-miR-25-5p [TransmiR; PMID 27797825]
16. WWTR1 (WW domain-containing transcription regulator protein 1) induces transcription of hsa-miR-25-5p [TransmiR; PMID 27797825]
17. YAP1 (Transcriptional coactivator YAP1) induces transcription of hsa-miR-25-5p [TransmiR; PMID 27797825]